Organism: Homo sapiens
Category: Drug Action

## Compounds and other labels in the diagram
Perindopril

Pathway: Perindopril Drug Metabolism Action Pathway (PW144897)